Ankrah2021 - Genome scale metabolic model of Drosophila gut microbe Acetobacter fabarum (BioModels MODEL2002040002): Vitamin B5 (pantothenate) biosynthesis
Organism: Acetobacter fabarum
5 reactions and 6 genes.

reaction | equation | compartment | EC | gene rule | PMID
MOHMT: 3-methyl-2-oxobutanoate hydroxymethyltransferase | 3-Methyl-2-oxobutanoate + H2O + 5,10-Methylenetetrahydrofolate → 2-Dehydropantoate + 5,6,7,8-Tetrahydrofolate | cytoplasm | 2.1.2.11 | HK20_10530 | -
DPR: 2-dehydropantoate 2-reductase | 2-Dehydropantoate + H+ + Nicotinamide adenine dinucleotide phosphate - reduced → Nicotinamide adenine dinucleotide phosphate + (R)-Pantoate | cytoplasm | 1.1.1.169 | HK20_06075 or HK20_03615 or HK20_12485 | -
PANTS: Pantothenate synthase | beta-Alanine + ATP + (R)-Pantoate → AMP + H+ + (R)-Pantothenate + Diphosphate | cytoplasm | 6.3.2.1 | HK20_12600 | -
PNTK: Pantothenate kinase | ATP + (R)-Pantothenate → D-4-Phosphopantothenate + ADP + H+ | cytoplasm | 2.7.1.33 | HK20_11210 | -
ASP1DC: Aspartate 1-decarboxylase | L-Aspartate + H+ → beta-Alanine + CO2 | cytoplasm | 4.1.1.11, 4.1.1.15 | - | -